Drug: Nomegestrol acetate (USAN)
KEGG drug D08281
Also called: Lutenyl (TN)

Properties
* Formula: C23H30O4
* Exact mass: 370.2144
* Mol weight: 370.48

Efficacy
* Contraceptive, Progesterone receptor agonist

Targets
* NR3C3 (PGR)

Pathways of the targets
* Oocyte meiosis (hsa04114)
* Progesterone-mediated oocyte maturation (hsa04914)
* Estrogen signaling pathway (hsa04915)

Class
* Hormonal agent
* DG02004  Progesterone
* DG01666  Progesterone receptor agonist

Classification
* Anatomical Therapeutic Chemical (ATC) classification > G GENITO URINARY SYSTEM AND SEX HORMONES > G03 SEX HORMONES AND MODULATORS OF THE GENITAL SYSTEM > G03D PROGESTOGENS > G03DB Pregnadien derivatives > G03DB04 Nomegestrol
* Drug groups > Hormonal agent > DG02004  Progesterone > DG00468  Nomegestrol
* Drug groups > Hormonal agent > DG01666  Progesterone receptor agonist > DG00468  Nomegestrol
* Target-based classification of drugs > Nuclear receptors > Estrogen like receptors > 3-Ketosteroid receptor > NR3C3 (PGR)

Comment
* Progestin, pregradiene derivative
* Prevention of pregnancy in women who elect to use a hormonal contraceptive as a method of contraception
* ATC code: G03DB04
* Chemical structure group: DG00468

Cross-references
* CAS: 58652-20-3
* PubChem: 96024968
* LigandBox: D08281
* NIKKAJI: J296.996C
